Pathway figure: Regulating small G protein signaling to coordinate axon adhesion and repulsion
Paper: Regulating small G protein signaling to coordinate axon adhesion and repulsion. Taehong Yang, et al. Small GTPases. 2013 Jan 1;4(1):34-41. PMC3620100
Text mining of the figure suggests these Drosophila melanogaster genes: ras, 14-3-3epsilon, PlexA, Off, Mical

Caption: Figure 1. Working model of the mechanisms underlying Drosophila Sema-1a/PlexA-mediated repulsive axon guidance. (A) Drosophila Sema-1a exerts repulsive guidance effects by activating PlexA, which then induces repulsion. In particular, the cytoplasmic region of PlexA interacts with Mical, a novel F-actin disassembly factor that directly oxidizes the Met44 residue of actin to disassemble F-actin and limit actin polymerization. Plexin family proteins also have a GAP domain within their cytoplasmic region, which inactivates members of the Ras/Rap family of small GTPases to inhibit Integrin-mediated cell adhesion (De-Adhesion). Our recent results indicate that this Sema/Plexin “De-adhesion” can be turned-off by phosphorylation of the GAP domain of PlexA by protein kinase A (PKA), which allows binding of 14-3-3ε to PlexA and disrupts the interaction of the PlexA GAP domain with its Ras substrate. These interactions effectively allow Integrin-mediated adhesion to be turned back on (see also B). Several other molecules including Off-track, Gyc76C and Plexin B have also been implicated in this signaling pathway but their mechanistic role in this pathway is not yet clear. The circled numbers (1, 2 and 3) refer to the panels in (B) which provide more detail. (B) Panel 1: Plexin RasGAP facilitates GTPase activity of its substrate Ras/Rap family GTPases. Subsequently, GDP-bound inactive Ras is unable to activate Integrin-mediated cell adhesion. Panel 2: PKA phosphorylates a serine residue in the Plexin RasGAP domain and generates a binding site for 14-3-3ε. Panel 3: The interaction between 14-3-3ε and Plexin inhibits Plexin GAP activity by preventing it from associating with its Ras substrate. GTP-bound active Ras is able to activate Integrin-mediated adhesion.
